ternatin C5 biosynthesis (MetaCyc pathway)

5 reactions in ModelSEED biochemistry, ordered through shared intermediates.

1. Malonyl-CoA + Mirtillin <=> CoA + delphinidin 3-O-(6''-O-malonyl)-beta-glucoside
  anthocyanin 6''-O-malonyltransferase, rxn24689; EC 2.3.1.171; dG'0 0.3 +/- 0.6 kcal/mol (eQuilibrator)
2. delphinidin 3-O-(6''-O-malonyl)-beta-glucoside + UDP-GLUCOSE => UDP + H+ + Delphinidin 3-O-(6''-O-malonyl)-beta-glucoside-3'-O-beta-glucoside
  UDP-glucose:delphinidin 3-O-(6''-O-malonyl)-beta-D-glucoside 3'-O-glucosyltransferase, rxn24690; dG'0 -18.7 +/- 0.4 kcal/mol (eQuilibrator)
3. UDP-glucose + Delphinidin 3-O-(6''-O-malonyl)-beta-glucoside-3'-O-beta-glucoside => UDP + H+ + Ternatin C5
  UDP-glucose:delphinidin 3-O-(6''-O-malonyl)-beta-D-glucoside-3'-O-beta-D-glucoside 5'-O-glucosyltransferase, rxn07704; EC 2.4.1.249; dG'0 -18.8 +/- 0.5 kcal/mol (eQuilibrator)
4. Delphinidin 3-O-(6''-O-malonyl)-beta-glucoside-3'-O-beta-glucoside + UDP-GLUCOSE => UDP + H+ + Ternatin C5
  UA3'5'GZ, rxn24692; dG'0 -19.5 +/- 0.4 kcal/mol (eQuilibrator)
5. UDP-glucose + delphinidin 3-O-(6''-O-malonyl)-beta-glucoside => UDP + H+ + Delphinidin 3-O-(6''-O-malonyl)-beta-glucoside-3'-O-beta-glucoside
  UDP-glucose:delphinidin 3-O-(6''-O-malonyl)-beta-D-glucoside 3'-O-glucosyltransferase, rxn37349; dG'0 -18.0 +/- 0.5 kcal/mol (eQuilibrator)

Classes: Anthocyanin Biosynthesis; Flavonoid Biosynthesis; Phenylpropanoid Derivative Biosynthesis; Secondary Metabolite Biosynthesis

Contained in: superpathway of anthocyanin biosynthesis (from delphinidin 3-O-glucoside)